NPC-349
Type: peptide

Targets:
- B2 receptor [Bdkrb2] (antagonist; pIC50 8.9; mouse; PMID 8302267)
- B2 receptor [BDKRB2] (antagonist; pIC50 7.0; human; PMID 8302267)